Text mining of the figure suggests these Homo sapiens genes: EGF, EGFR, GIGYF2, ERBB2, RPS6, RHO, SOS1, IRS2, GIGYF1, IRS1, TRIOBP, TRIO, FLNA, CTTN, GRB10, RAF1, FLNB, PXN, MAP2K2, CNKSR1, PDCD4, RPTOR, TBC1D4, BAD, PAK1, AHNAK, LMO7, STAT3, NUP214, NUP188, TP53BP2, RANBP2, CNOT2, NCOR2, FOXP4, YAP1, JUND, ETV3, TPR, HSF1, NUP153, NUP107, NUP50, TP53BP1, CNOT4, FOXK2, NCOA3, TCF12, TEAD3, TAF6, ERF, SRF, MCAT

Caption: Depiction of RAS-ERK signaling pathway and primary and secondary connections to substrates identified by time-resolved phosphoproteome profiling. Primary and secondary targets dynamically modulated upon vemurafenib treatment. Main functional groups depicted are “RPS6 kinases,” “RTK signaling,” actin cytoskeleton organization, nuclear pore, and “transcription.” Key players of actin cytoskeleton regulation, including Rho GEF's and GAP's, are emphasized. The Hippo pathway target, YAP1, acts together with TEAD factors (here TEAD3) to control transcription at promoters containing M-CAT elements. TCF and MKL1/2 assemble with SRF on promoters comprising serum response elements (SREs). The MKL1/2 regulators LMO7 and FLNA/B included putative RSK (RPS6A) phosphosites that were dynamically modulated after vemurafenib treatment.
Paper: Time-resolved Phosphoproteome Analysis of Paradoxical RAF Activation Reveals Novel Targets of ERK  . Peter Kubiniok, et al. Mol Cell Proteomics. 2017 Apr;16(4):663-679. PMC5383785, F5
Pathway figure: Depiction of RAS-ERK signaling pathway and primary and secondary connections to substrates identified by time-resolved phosphoproteome profiling
